Organism: Yersinia pestis KIM
Source: RegPrecise 3
Regulator type: Transcription factor
Regulation mode: activator
Size: 1 genes in 1 operons
Method: comparative genomics reconstruction; positions are relative to the first gene's start codon

Regulated operons:
Operon zntA
  Site: ACTCTGGAGTTGGCTCCAAGGT at -135 (score 7.1)
  zntA (y0410): Lead, cadmium, zinc and mercury transporting ATPase (EC 3.6.3.3) (EC 3.6.3.5); Copper-translocating P-type ATPase (EC 3.6.3.4)

Regulon: ZntR regulon
Biological process: Zinc resistance
Effector: Zinc ion, (Zn2+)
Regulator family: MerR
Regulator locus tag: y4017
Regulog: ZntR - Enterobacteriales
